# DVL2
Type: protein
Organism: Homo sapiens
Identifier: O14641
Protein name: Segment polarity protein dishevelled homolog DVL-2

Curated causal relations that act on it:
1. ANKRD6 (Ankyrin repeat domain-containing protein 6) up-regulates DVL2 by binding.
  Evidence (PMID 20006983; Homo sapiens): Our data thus demonstrate that diversin and dishevelled function together in a mutually dependent fashion in zebrafish gastrulation and organ formation
2. BAMBI (BMP and activin membrane-bound inhibitor homolog) up-regulates DVL2 by binding.
  Evidence (PMID 2662247; Homo sapiens): Bmp-2 mediates phosphorylated smad1 (psmad1) or, with loss of bmprii, psmad3-dependent recruitment of disheveled (dvl) to promote rhoa-rac1 signaling necessary for motility.
3. DVL2 (Segment polarity protein dishevelled homolog DVL-2) up-regulates the activity of DVL2 by binding.
  Evidence (PMID 17529994; Homo sapiens): Dix domain of dvl2 mediates dynamic polymerization, which is essential for the signaling activity of dvl2.
4. FZD1 (Frizzled-1) up-regulates the activity of DVL2 by binding.
  Evidence (PMID 23151663; Homo sapiens): Upon ligand binding, DVL proteins are recruited to Frizzled receptors at the plasma membrane and co-recruit cytoplasmic transducers, such as Axin, CK1 and GSK3 binding protein (GBP), presumably along with their partners, to promote ?-catenin-dependent signalling.
5. FZD2 (Frizzled-2) up-regulates the activity of DVL2 by binding.
  Evidence (PMID 23151663; Homo sapiens): Upon ligand binding, DVL proteins are recruited to Frizzled receptors at the plasma membrane and co-recruit cytoplasmic transducers, such as Axin, CK1 and GSK3 binding protein (GBP), presumably along with their partners, to promote ?-catenin-dependent signalling.
6. FZD4 (Frizzled-4) up-regulates the activity of DVL2 by binding.
  Evidence (PMID 27096005; Homo sapiens): Through study of FZD4 and its associated ligand Norrin, we report that a minimum of three residues distal to the KTXXXW motif in the C-terminal tail of Frizzled-4 are essential for DVL recruitment and robust Lef/Tcf-dependent transcriptional activation in response to Norrin.
  Evidence (PMID 12958364; Homo sapiens): Endocytosis of frizzled 4 (fz4) in human embryonic kidney 293 cells was dependent on added wnt5a protein and was accomplished by the multifunctional adaptor protein beta-arrestin 2 (betaarr2), which was recruited to fz4 by binding to phosphorylated dvl2.
7. FZD5 (Frizzled-5) up-regulates the activity of DVL2 by binding.
  Evidence (PMID 23151663; Homo sapiens): Upon ligand binding, DVL proteins are recruited to Frizzled receptors at the plasma membrane and co-recruit cytoplasmic transducers, such as Axin, CK1 and GSK3 binding protein (GBP), presumably along with their partners, to promote ?-catenin-dependent signalling.
8. RYK (Inactive tyrosine-protein kinase RYK) up-regulates DVL2 by binding.
  Evidence (PMID 15454084; Homo sapiens): Ryk also binds to dishevelled, through which it activates the canonical wnt, providing a link between wnt and dishevelled.
9. SDC4 (Syndecan-4) up-regulates DVL2 by binding.
  Evidence (PMID 23151663; Homo sapiens): Like other wnt co receptors, syndecan 4 directly interacts with dvl during pcp.
10. TM4SF1 (Transmembrane 4 L6 family member 1) up-regulates the activity of DVL2 by binding.
  Evidence (PMID 33015133): TM4SF1 is a partner of DVL2 and positively modulates Wnt/beta-catenin signaling by enhancing DVL2-Axin interaction.
11. CSNK1D (Casein kinase I isoform delta) up-regulates DVL2 by phosphorylation at Thr224 (MSRFSSStEQSSASR), Ser143 (FHPNVSSsHENLEPE).
  Evidence (PMID 22609948; Homo sapiens): Ck1_/__dependent phosphorylation of dvl2 at s143 and t224and that this event is critical to interact with plk1 in early stages of the cell cycle
12. CSNK1E (Casein kinase I isoform epsilon) up-regulates DVL2 by phosphorylation at Ser143 (FHPNVSSsHENLEPE), Thr224 (MSRFSSStEQSSASR).
  Evidence (PMID 22609948; Homo sapiens): We demonstrated that dvl2 is phosphorylated at s143 and t224 in a manner that requires both non-canonical wnt5a ligand and casein kinase 1 epsilon (ck1_), and that this event is critical to interact with plk1 in early stages of the cell cycle
13. CSNK1E (Casein kinase I isoform epsilon) up-regulates the activity of DVL2 by phosphorylation.
  Evidence (PMID 10517632; Caenorhabditis elegans): In addition, CKI bound to and increased the phosphorylation of dishevelled, a known component of the Wnt pathway
14. PLK1 (Serine/threonine-protein kinase PLK1) up-regulates DVL2 by phosphorylation at Thr206 (MTSELEStSLGDSDE).
  Evidence (PMID 20823832; Homo sapiens): Dvl2 bound to and was phosphorylated at thr206 by a mitotic kinase, polo-like kinase 1 (plk1), and this phosphorylation was required for spindle orientation and stable microtubule (mt)-kt attachment
15. RIPK4 (Receptor-interacting serine/threonine-protein kinase 4) up-regulates the activity of DVL2 by phosphorylation at Ser480 (REARKYAsGLLKAGL), Ser298 (DGGIYIGsIMKGGAV).
  Evidence (PMID 23371553; Homo sapiens): Co-transfection of a RIPK4-GFP fusion increased the percentage of cells containing DVL2 puncta to more than 75% ( and ), suggesting that RIPK4 facilitates DVL2 signalosome formation. Phosphorylation of DVL2 at Ser 298 and Ser 480 by RIPK4 favored canonical Wnt signaling.
16. DACT1 (Dapper homolog 1) down-regulates DVL2 by binding.
  Evidence (PMID 16446366; Homo sapiens): Dapper 1 antagonizes wnt signaling by promoting dishevelled degradation
17. LRP1B (Low-density lipoprotein receptor-related protein 1B) down-regulates the activity of DVL2 by binding.
  Evidence (PMID 28408316; Homo sapiens): In this study, we have shown that LRP1B inhibited the activity of beta-catenin/TCF signaling possibly by interacting with DVL2. The molecular mechanism study revealed that LRP1B interacted with DVL2, inhibited the interaction between DVL2 and Axin, and negatively regulated beta-catenin/TCF signaling.
18. PTEN (Phosphatidylinositol 3,4,5-trisphosphate 3-phosphatase and dual-specificity protein phosphatase PTEN) down-regulates the activity of DVL2 by dephosphorylation at Ser143 (FHPNVSSsHENLEPE).
  Evidence (PMID 26399523; Homo sapiens): This showed that while both PTEN WT and the lipid phosphatase-inactive G129E mutant suppressed phosphorylation of DVL2 on serine 143 that accumulated upon PTEN knockdown, the C124S and Y138L mutants did not . Finally, it is important to point out that while our studies show that PTEN can directly dephosphorylate DVL2 in vitro, it is possible that regulation of serine 143 phosphorylation of DVL2 by PTEN in cells may require additional protein factors, or post-translational modifications.
19. NHLRC1 (E3 ubiquitin-protein ligase NHLRC1) destabilizes DVL2 by polyubiquitination.
  Evidence (PMID 22223637; Homo sapiens, HEK-293 cell): We have also found that malin enhances K48- and K63-linked ubiquitination of dishevelled2 that could lead to its degradation through both proteasome and autophagy. Altogether, our results indicate that malin regulates Wnt signaling pathway through the degradation of dishevelled2 and suggest possible deregulation of Wnt signaling in Lafora disease.
20. RNF185 (E3 ubiquitin-protein ligase RNF185) destabilizes DVL2 by polyubiquitination.
  Evidence (PMID 24727453; Mus musculus, MC3T3-E1 cell): The E3 ligase RNF185 negatively regulates osteogenic differentiation by targeting Dvl2 for degradation. Overexpression of RNF185 decreases the exogenous and endogenous level of Dvl2, promotes the ubiquitination and degradation of Dvl2